Pathway: L-threonine biosynthesis
Organism: Streptococcus agalactiae serotype III (strain NEM316)

Class: Amino-acid biosynthesis

Sub-pathway: L-threonine from L-aspartate
Step 4 of 5: Homoserine kinase, gene thrB (gbs1186), UniProt Q8E546, EC 2.7.1.39
  L-homoserine + ATP = O-phospho-L-homoserine + ADP + H(+) [RHEA:13985]
  Location: Cytoplasm
  Function: Catalyzes the ATP-dependent phosphorylation of L-homoserine to L-homoserine phosphate.
  Evidence for the pathway: by sequence model
